Involvement of Thyroid Hormones in Brain Development and Cancer
Involvement of Thyroid Hormones in Brain Development and Cancer. Gabriella Schiera, et al. Cancers (Basel). 2021 Jun;13(11):2693. PMC8197921, F5

Schematic view of the different hypothetical pathways triggered by THs in a generic brain cancer cell. THs can enter the cells through membrane transporters (yellow ovals), such as MCT8 and OATP1C1. They can also bind to plasma membrane receptors, the best known of which is αvβ3 integrin. T4 is the main form of circulating THs, and thus the main form present in the extracellular matrix (ECM). As a consequence, T4 is also the most abundant TH that enters the cell, and that is able to bind αvβ3 integrin, at the level of the S2 site (red arrow). T3 is much less concentrated outside the cell but can specifically bind to αvβ3 integrin at the level of the S1 site (blue arrow); it can also bind to the S2 site (red arrow), even if it is with much lower affinity than T4. Binding of T3 to the S1 site elicits a signal transduction pathway (a), which involves the phosphoinositide-3-kinas3 (PI3K). On the other hand, binding of T4 (T3) to the S2 site elicits activation of the MAPK/ERK1/2 pathway (b) [,,,,,,,]. T4 that enters the cell is converted to T3 by deiodinase 2 (DIO2). T3 can then enter the nucleus (c) and regulate transcription of target genes both directly, by binding to THRs, and indirectly, by interacting with other regulatory proteins [,,]. The a-c regulatory pathways can all influence, directly or indirectly, the transcription of genes involved in different hallmarks of cancer. In addition, T3 has been suggested to be able to directly regulate mitochondrial activities (d), probably by interacting with ∆α1 proteins, such as p43 and p28 [,,,,,]. Finally, as schematically described in , brain cancer cells also release extracellular vesicles (EVs; small light brown circles), which can influence other brain cells in the environment, and also receive EVs from the surrounding cells (grey small circles).
